Organism: Pseudomonas putida (strain ATCC 700007 / DSM 6899 / JCM 31910 / BCRC 17059 / LMG 24140 / F1)

Sub-pathway: L-glutamate 5-semialdehyde from L-glutamate
Step 1 of 2: Glutamate 5-kinase, gene proB (Pput_0723), UniProt A5VYC7, EC 2.7.2.11
  L-glutamate + ATP = L-glutamyl 5-phosphate + ADP [RHEA:14877]
  Location: Cytoplasm
  Evidence for the pathway: by sequence model
Step 2 of 2: Gamma-glutamyl phosphate reductase, gene proA (Pput_4686), UniProt A5W9J6, EC 1.2.1.41
  L-glutamate 5-semialdehyde + phosphate + NADP(+) = L-glutamyl 5-phosphate + NADPH + H(+) [RHEA:19541]
  Location: Cytoplasm
  Evidence for the pathway: by sequence model

Pathway: L-proline biosynthesis (amino-acid biosynthesis) in Pseudomonas putida (strain ATCC 700007 / DSM 6899 / JCM 31910 / BCRC 17059 / LMG 24140 / F1).
